MNXR167090: cholesterol monooxygenase (side-chain-cleaving)

Reaction: 6 reduced [adrenodoxin] + cholesterol + 3 O2 = 6 oxidized [adrenodoxin] + pregnenolone + 4-methylpentanal + 4 H2O
Not balanced or not checked.
Compounds:
- reduced [adrenodoxin] (MNXM1091352; rheaG:9998)
- cholesterol (MNXM726122; chebi:16113), C27H46O, charge 0, SMILES CC(C)CCC[C@@H](C)[C@H]1CC[C@H]2[C@@H]3CC=C4C[C@@H](O)CC[C@]4(C)[C@H]3CC[C@]12C
- O2 (MNXM735438; chebi:15379), O2, charge 0, SMILES O=O
- oxidized [adrenodoxin] (MNXM1091353; rheaG:9999)
- pregnenolone (MNXM735193; chebi:16581), C21H32O2, charge 0, SMILES CC(=O)[C@H]1CC[C@H]2[C@@H]3CC=C4C[C@@H](O)CC[C@]4(C)[C@H]3CC[C@]12C
- 4-methylpentanal (MNXM992; chebi:17998), C6H12O, charge 0, SMILES CC(C)CCC=O
- H2O (WATER; mnx:WATER), H2O, charge 0, SMILES [H]O[H]
EC numbers: 1.14.15.6 (cholesterol monooxygenase (side-chain-cleaving))

The same reaction in each source database:
- Rhea 35739: 6 reduced [adrenodoxin] + cholesterol + 3 O2 + 6 H(+) = 4-methylpentanal + pregnenolone + 6 oxidized [adrenodoxin] + 4 H2O
